# PIP (prolactin induced protein)

Organism: Homo sapiens
Source: CollecTRI2
Regulator class: other regulator or complex
Content: signed links from curated resources and from text mining of abstracts (ExTRI2); counts in brackets are statements of an increase or a decrease

Activated targets (1):
- BCL2 (BCL2 apoptosis regulator): GOA; PMID 10072505
